# isochorismate lyase
EC 4.2.99.21
Class: Lyases > Carbon-oxygen lyases > Other carbon-oxygen lyases
Systematic name: isochorismate pyruvate-lyase (salicylate-forming)
Also called: salicylate biosynthesis protein pchB; pyochelin biosynthetic protein PchB; isochorismate pyruvate lyase

## Reaction
- isochorismate = salicylate + pyruvate

## Reactions in KEGG
- Isochorismate <=> Salicylate + Pyruvate (R06602)

## Substrates
- isochorismate

## Products
- salicylate; pyruvate

## Pathways
- Biosynthesis of siderophore group nonribosomal peptides (map01053)
- Biosynthesis of secondary metabolites (map01110)

## Comment
- This enzyme is part of the pathway of salicylate formation from chorismate, and forms an integral part of pathways that produce salicylate-derived siderophores, such as pyochelin and yersiniabactin.

## Orthologs
- isochorismate pyruvate lyase (pchB, K04782)
- salicylate synthetase (mbtI, irp9, K04781)

## History
- EC 4.2.99.21 created 2010

## References
- Serino L et al. Structural genes for salicylate biosynthesis from chorismate in Pseudomonas aeruginosa. Mol Gen Genet 249:217-28 (1995) PMID:7500944
- Kerbarh O et al. Salicylate biosynthesis: overexpression, purification, and characterization of Irp9, a bifunctional salicylate synthase from Yersinia enterocolitica. J Bacteriol 187:5061-6 (2005) PMID:16030197
